A biochemical reaction

## Equation
trans,trans-Farnesyl diphosphate <=> (+)-Germacrene D + Diphosphate

## Compounds
* Diphosphate (C00013, H4P2O7)
* trans,trans-Farnesyl diphosphate (C00448, C15H28O7P2)
* (+)-Germacrene D (C19619, C15H24)

## Substrate-product pairs
* trans,trans-Farnesyl diphosphate / (+)-Germacrene D (RC02425)

This reaction is (2E,6E)-farnesyl-diphosphate diphosphate-lyase [(+)-germacrene-D-forming].
KEGG reaction R09558

## Enzymes
* (+)-germacrene D synthase (EC 4.2.3.77)

## Cross-references
* RHEA: 30430
